Reaction: 3 AH2 + 3 O2 + Heme = Fe(2+) + 3 A + biliverdin IXalpha + carbon monoxide(1+) + 3 H2O
Not balanced or not checked.
Compounds:
- AH2 (MNXM1102421; seedM:cpd11610)
- O2 (MNXM735438; chebi:15379), O2, charge 0, SMILES O=O
- Heme (MNXM78362; seedM:cpd00028), C34H30FeN4O4, charge -2, SMILES C=CC1=C(C)C2=N/C1=C\C1=C(C)C(CCC(=O)[O-])=C3/C=C4\N=C(/C=C5/C(C)=C(C=C)/C(=C/2)N5[Fe]N13)C(C)=C4CCC(=O)[O-]
- Fe(2+) (MNXM1370983; chebi:29033), Fe, charge 2, SMILES [Fe+2]
- A (MNXM35; chebi:13193), H4*, charge 0, SMILES [H][*]([H])([H])[H]
- biliverdin IXalpha (MNXM416; chebi:57991), C33H32N4O6, charge -2, SMILES C=CC1=C(C)/C(=C/C2=N/C(=C\C3=C(CCC(=O)[O-])C(C)=C(/C=C4\NC(=O)C(C)=C4C=C)N3)C(CCC(=O)[O-])=C2C)NC1=O
- carbon monoxide(1+) (MNXM726638; chebi:58072), CHO, charge 1, SMILES [H]C#[O+]
- H2O (WATER; mnx:WATER), H2O, charge 0, SMILES [H]O[H]

The same reaction in each source database:
- ModelSEED: 3 O2 + Heme + 3 AH2 = 3 H2O + CO + Biliverdin + Fe+2 + 3 A

Names: Heme, hydrogen-donor:oxygen oxidoreductase (alpha-methylene-oxydizing, hydroxylating); (alpha-methylene-oxydizing, hydroxylating); Heme, hydrogen-donor:oxygen oxidoreductase; R00311
EC numbers: 1.14.99.3 (Transferred entry: 1.14.14.18)
Source identifiers: ModelSEED rxn05808
MetaNetX MNXR135039
